Pathway: HIF-1 signaling pathway
KEGG reference pathway map04066
Class: Environmental Information Processing > Signal transduction

Hypoxia-inducible factor 1 (HIF-1) is a transcription factor that functions as a master regulator of oxygen homeostasis. It consists of two subunits: an inducibly-expressed HIF-1alpha subunit and a constitutively-expressed HIF-1beta subunit. Under normoxia, HIF-1 alpha undergoes hydroxylation at specific prolyl residues which leads to an immediate ubiquitination and subsequent proteasomal degradation of the subunit. In contrast, under hypoxia, HIF-1 alpha subunit becomes stable and interacts with coactivators such as p300/CBP to modulate its transcriptional activity. Eventually, HIF-1 acts as a master regulator of numerous hypoxia-inducible genes under hypoxic conditions. The target genes of HIF-1 encode proteins that increase O2 delivery and mediate adaptive responses to O2 deprivation. Despite its name, HIF-1 is induced not only in response to reduced oxygen availability but also by other stimulants, such as nitric oxide, or various growth factors.

Interactions and regulation
* IL6 activates IL6R.
* IL6R indirectly activates STAT3.
* STAT3 induces expression of HIF1A.
* IFNG activates IFNGR1/IFNGR2.
* IFNGR1/IFNGR2 indirectly activates RELA/NFKB1.
* RELA/NFKB1 induces expression of HIF1A.
* INS/EGF/IGF1 activates INSR group (INSR, EGFR, IGF1R, ERBB2).
* INSR group indirectly activates MAP2K1/MAP2K2 and PIK3CA_B_D/PIK3R1_2_3.
* MAP2K1/MAP2K2 activates ERK.
* ERK activates MKNK.
* ERK inhibits EIF4EBP1.
* MKNK activates EIF4E.
* EIF4EBP1 inhibits EIF4E.
* PIK3CA_B_D/PIK3R1_2_3 activates AKT.
* AKT indirectly activates MTOR.
* MTOR activates RPS6KB.
* MTOR inhibits EIF4EBP1.
* RPS6KB activates RP-S6e.
* Lipopolysaccharide activates TLR4.
* TLR4 indirectly activates RELA/NFKB1.
* The complex of VHL + RBX1 + ELOB + ELOC inhibits HIF1A by ubiquitination.
* Nitric oxide inhibits EGLN.
* EGLN activates HIF1A.
* Oxygen activates EGLN.
* Fe2+ activates EGLN.
* The complex of ARNT + EP300 + HIF1A induces expression of TIMP1, TNFRSF3, EPO, TF, TFRC, VEGFA, FLT1, EGF, SERPINE1, ANGPT1/ANGPT2/ANGPT4, TEK, EDN1, NOS2, NOS3, HMOX1, NPPA, SLC2A1, PDK1, HK, pfkA, GAPDH, ALDO, PGK, PFKFB3, LDH, BCL2, CDKN1A/CDKN1B and ENO1_2_3.
* Ascorbate activates EGLN.
* 2-Oxoglutarate activates EGLN.
* CYBB activates Superoxide.
* Superoxide activates PLCG1/PLCG2.
* PLCG1/PLCG2 activates Diacylglycerol and D-myo-Inositol 1,4,5-trisphosphate.
* Diacylglycerol activates PRKCA/PRKCB/PRKCG.
* PRKCA/PRKCB/PRKCG activates MTOR.
* PRKCA/PRKCB/PRKCG inhibits EGLN.
* Calcium cation activates CAMK2.
* CAMK2 activates EP300.
* PDK1 inhibits PDHA/PDHB by phosphorylation.

Orthologs on the map
* L-lactate dehydrogenase (LDH, ldh, K00016) [EC 1.1.1.27]: human LDHAL6A, LDHA, LDHB, LDHC, LDHAL6B
* glyceraldehyde 3-phosphate dehydrogenase (phosphorylating) (GAPDH, gapA, K00134) [EC 1.2.1.12]: human GAPDH; budding yeast TDH3, TDH1, TDH2; E. coli gapA
* pyruvate dehydrogenase E1 component subunit alpha (PDHA, pdhA, K00161) [EC 1.2.4.1]: human PDHA1, PDHA2; budding yeast PDA1
* pyruvate dehydrogenase E1 component subunit beta (PDHB, pdhB, K00162) [EC 1.2.4.1]: human PDHB; budding yeast PDB1
* heme oxygenase 1 (HMOX1, K00510) [EC 1.14.14.18]: human HMOX1, HMOX2
* hexokinase (HK, K00844) [EC 2.7.1.1]: human HK1, HK2, HK3, HKDC1; budding yeast GLK1, EMI2, HXK1, HXK2, NGK1
* 6-phosphofructokinase 1 (pfkA, PFK, K00850) [EC 2.7.1.11]: human PFKL, PFKM, PFKP; budding yeast PFK1, PFK2; E. coli pfkA
* phosphatidylinositol-4,5-bisphosphate 3-kinase catalytic subunit alpha/beta/delta (PIK3CA_B_D, K00922) [EC 2.7.1.153]: human PIK3CA, PIK3CB, PIK3CD, PIK3CG
* phosphoglycerate kinase (PGK, pgk, K00927) [EC 2.7.2.3]: human PGK1, PGK2; budding yeast PGK1; E. coli pgk
* 6-phosphofructo-2-kinase / fructose-2,6-biphosphatase 3 (PFKFB3, K01103) [EC 2.7.1.105, 3.1.3.46]: human PFKFB1, PFKFB2, PFKFB3, PFKFB4
* phosphatidylinositol phospholipase C, gamma-1 (PLCG1, K01116) [EC 3.1.4.11]: human PLCG1
* fructose-bisphosphate aldolase, class I (ALDO, K01623) [EC 4.1.2.13]: human ALDOA, ALDOB, ALDOC
* enolase 1/2/3 (ENO1_2_3, eno, K01689) [EC 4.2.1.11]: human ENO1, ENO2, ENO3; budding yeast ENO1, ENO2, ERR3, ERR1, ERR2; E. coli eno
* apoptosis regulator Bcl-2 (BCL2, K02161): human BCL2
* nuclear factor NF-kappa-B p105 subunit (NFKB1, K02580): human NFKB1
* phosphoinositide-3-kinase regulatory subunit alpha/beta/delta (PIK3R1_2_3, K02649): human P3R3URF-PIK3R3, PIK3R5, PIK3R1, PIK3R2, PIK3R3
* classical protein kinase C alpha type (PRKCA, K02677) [EC 2.7.11.13]: human PRKCA, PRKCB, PRKCG; budding yeast PKC1
* small subunit ribosomal protein S6e (RP-S6e, RPS6, K02991): human RPS6; budding yeast RPS6B, RPS6A
* lymphotoxin beta receptor TNFR superfamily member 3 (TNFRSF3, LTBR, K03159): human LTBR
* translation initiation factor 4E (EIF4E, K03259): human EIF4E, EIF4E1B, EIF4E2; budding yeast CDC33
* E3 ubiquitin-protein ligase RBX1 (RBX1, ROC1, K03868) [EC 2.3.2.32]: human RBX1; budding yeast HRT1
* cullin 2 (CUL2, K03870): human CUL2
* von Hippel-Lindau disease tumor supressor (VHL, K03871): human VHL
* elongin-C (ELOC, TCEB1, K03872): human ELOC; budding yeast ELC1
* elongin-B (ELOB, TCEB2, K03873): human ELOB
* plasminogen activator inhibitor 1 (SERPINE1, PAI1, K03982): human SERPINE1
* epidermal growth factor (EGF, K04357): human EGF
* epidermal growth factor receptor (EGFR, ERBB1, K04361) [EC 2.7.10.1]: human EGFR
* mitogen-activated protein kinase kinase 1 (MAP2K1, MEK1, K04368) [EC 2.7.12.2]: human MAP2K1
* mitogen-activated protein kinase kinase 2 (MAP2K2, MEK2, K04369) [EC 2.7.12.2]: human MAP2K2
* mitogen-activated protein kinase 1/3 (ERK, MAPK1_3, K04371) [EC 2.7.11.24]: human MAPK1, MAPK3; budding yeast FUS3, KSS1
* MAP kinase interacting serine/threonine kinase (MKNK, MNK, K04372) [EC 2.7.11.1]: human MKNK2, MKNK1
* RAC serine/threonine-protein kinase (AKT, K04456) [EC 2.7.11.1]: human AKT3, AKT1, AKT2
* E1A/CREB-binding protein (EP300, CREBBP, K04498) [EC 2.3.1.48]: human CREBBP, EP300
* calcium/calmodulin-dependent protein kinase (CaM kinase) II (CAMK2, K04515) [EC 2.7.11.17]: human CAMK2A, CAMK2B, CAMK2D, CAMK2G
* insulin (INS, K04526): human INS
* insulin receptor (INSR, CD220, K04527) [EC 2.7.10.1]: human INSR
* interferon gamma (IFNG, K04687): human IFNG
* ribosomal protein S6 kinase beta (RPS6KB, K04688) [EC 2.7.11.1]: human RPS6KB1, RPS6KB2
* signal transducer and activator of transcription 3 (STAT3, K04692): human STAT3
* transcription factor p65 (RELA, K04735): human RELA
* interleukin 6 receptor (IL6R, CD126, K05055): human IL6R
* receptor tyrosine-protein kinase erbB-2 (ERBB2, HER2, K05083) [EC 2.7.10.1]: human ERBB2
* insulin-like growth factor 1 receptor (IGF1R, CD221, K05087) [EC 2.7.10.1]: human IGF1R
* FMS-like tyrosine kinase 1 (FLT1, VEGFR1, K05096) [EC 2.7.10.1]: human FLT1
* endothelial-specific receptor tyrosine kinase (TEK, TIE2, K05121) [EC 2.7.10.1]: human TEK
* interferon gamma receptor 1 (IFNGR1, CD119, K05132): human IFNGR1
* interferon gamma receptor 2 (IFNGR2, K05133): human IFNGR2
* interleukin 6 (IL6, K05405): human IL6
* erythropoietin (EPO, K05437): human EPO
* vascular endothelial growth factor A (VEGFA, K05448): human VEGFA
* insulin-like growth factor 1 (IGF1, K05459): human IGF1
* angiopoietin 1 (ANGPT1, K05465): human ANGPT1
* angiopoietin 2 (ANGPT2, K05466): human ANGPT2
* angiopoietin 4 (ANGPT4, K05467): human ANGPT4
* phosphatidylinositol phospholipase C, gamma-2 (PLCG2, K05859) [EC 3.1.4.11]: human PLCG2
* transferrin receptor (TFRC, CD71, K06503): human TFRC
* cyclin-dependent kinase inhibitor 1B (CDKN1B, P27, K06624): human CDKN1B
* cyclin-dependent kinase inhibitor 1A (CDKN1A, P21, K06625): human CDKN1A
* serine/threonine-protein kinase mTOR (MTOR, FRAP, K07203) [EC 2.7.11.1]: human MTOR; budding yeast TOR1, TOR2
* eukaryotic translation initiation factor 4E binding protein 1 (EIF4EBP1, K07205): human EIF4EBP1
* MFS transporter, SP family, solute carrier family 2 (facilitated glucose transporter), member 1 (SLC2A1, GLUT1, K07299): human SLC2A1
* hypoxia-inducible factor 1 alpha (HIF1A, K08268): human HIF1A
* hypoxia-inducible factor 2 alpha (HIF2A, EPAS1, K09095): human EPAS1
* aryl hydrocarbon receptor nuclear translocator (ARNT, K09097): human ARNT
* hypoxia-inducible factor prolyl hydroxylase (EGLN, HPH, K09592) [EC 1.14.11.29]: human EGLN2, EGLN3, EGLN1
* toll-like receptor 4 (TLR4, CD284, K10160): human TLR4
* pyruvate dehydrogenase kinase isoform 1 (PDK1, K12077) [EC 2.7.11.2]: human PDK1; budding yeast PKP1
* natriuretic peptide A (NPPA, K12334): human NPPA
* nitric-oxide synthase, inducible (NOS2, K13241) [EC 1.14.13.39]: human NOS2
* nitric-oxide synthase, endothelial (NOS3, K13242) [EC 1.14.13.39]: human NOS3
* transferrin (TF, K14736): human TF
* endothelin-1 (EDN1, K16366): human EDN1
* metalloproteinase inhibitor 1 (TIMP1, K16451): human TIMP1
* classical protein kinase C beta type (PRKCB, K19662) [EC 2.7.11.13]: human PRKCB
* classical protein kinase C gamma type (PRKCG, K19663) [EC 2.7.11.13]: human PRKCG
* NADPH oxidase 2 (CYBB, NOX2, K21421) [EC 1.-.-.-]: human CYBB

Compounds
* ATP (C00002)
* Oxygen (C00007)
* Pyruvate (C00022)
* Acetyl-CoA (C00024)
* 2-Oxoglutarate (C00026)
* D-Glucose (C00031)
* Ascorbate (C00072)
* Calcium cation (C00076)
* Diacylglycerol (C00165)
* (S)-Lactate (C00186)
* Lipopolysaccharide (C00338)
* Nitric oxide (C00533)
* Superoxide (C00704)
* D-myo-Inositol 1,4,5-trisphosphate (C01245)
* Fe2+ (C14818)

Network elements (human)
* HIF-1 signaling pathway (N00079)

Related pathways
* Citrate cycle (TCA cycle) (map00020)
* MAPK signaling pathway (map04010)
* Calcium signaling pathway (map04020)
* Ubiquitin mediated proteolysis (map04120)
* mTOR signaling pathway (map04150)
* PI3K-Akt signaling pathway (map04151)
* VEGF signaling pathway (map04370)

References
* Semenza GL. Oxygen homeostasis. Wiley Interdiscip Rev Syst Biol Med 2:336-61 (2010) doi:10.1002/wsbm.69
* Mole DR and Ratcliffe PJ. Cellular oxygen sensing in health and disease. Pediatr Nephrol 23:681-94 (2008) doi:10.1007/s00467-007-0632-x
* Kaelin WG Jr and Ratcliffe PJ. Oxygen sensing by metazoans: the central role of the HIF hydroxylase pathway. Mol Cell 30:393-402 (2008) doi:10.1016/j.molcel.2008.04.009
* Palazon A et al. Molecular pathways: hypoxia response in immune cells fighting or promoting cancer. Clin Cancer Res 18:1207-13 (2012) doi:10.1158/1078-0432.CCR-11-1591
* Majmundar AJ et al. Hypoxia-inducible factors and the response to hypoxic stress. Mol Cell 40:294-309 (2010) doi:10.1016/j.molcel.2010.09.022
* Greer SN et al. The updated biology of hypoxia-inducible factor. EMBO J 31:2448-60 (2012) doi:10.1038/emboj.2012.125
* Zagorska A and Dulak J. HIF-1: the knowns and unknowns of hypoxia sensing. Acta Biochim Pol 51:563-85 (2004)
* Semenza GL. Regulation of oxygen homeostasis by hypoxia-inducible factor 1. Physiology (Bethesda) 24:97-106 (2009) doi:10.1152/physiol.00045.2008
* Wenger RH et al. Integration of oxygen signaling at the consensus HRE. Sci STKE 2005:re12 (2005) doi:10.1126/stke.3062005re12
* Lee JW et al. Hypoxia-inducible factor (HIF-1)alpha: its protein stability and biological functions. Exp Mol Med 36:1-12 (2004) doi:10.1038/emm.2004.1
* Weidemann A and Johnson RS. Biology of HIF-1alpha. Cell Death Differ 15:621-7 (2008) doi:10.1038/cdd.2008.12
* Harris AL. Hypoxia--a key regulatory factor in tumour growth. Nat Rev Cancer 2:38-47 (2002) doi:10.1038/nrc704
* Knaup KX et al. Mutual regulation of hypoxia-inducible factor and mammalian target of rapamycin as a function of oxygen availability. Mol Cancer Res 7:88-98 (2009) doi:10.1158/1541-7786.MCR-08-0288
* Kaluz S et al. Regulation of gene expression by hypoxia: integration of the HIF-transduced hypoxic signal at the hypoxia-responsive element. Clin Chim Acta 395:6-13 (2008) doi:10.1016/j.cca.2008.05.002
* Cadenas S et al. Mitochondrial reprogramming through cardiac oxygen sensors in ischaemic heart disease. Cardiovasc Res 88:219-28 (2010) doi:10.1093/cvr/cvq256
* Berchner-Pfannschmidt U et al. Oxygen-sensing under the influence of nitric oxide. Cell Signal 22:349-56 (2010) doi:10.1016/j.cellsig.2009.10.004
* PubMed ids linked to this entry: 11902584, 15031665, 15448722, 16234508, 17955264, 18259201, 18498744, 18505681, 19147540, 19364912, 19861159, 20679415, 20836033, 20965423, 22205687, 22562152
